Pathway figure: Differentially Expressed Genes Modeled onto the Biosynthetic Pathway Leading to the Production of Phytoalexins and Lignins.Genes identified differentially expressed in the comparison of compatible and incompatible interactions are designated in boxes
Paper: Interaction-Dependent Gene Expression in Mla-Specified Response to Barley Powdery Mildew. Rico A. Caldo, et al. Plant Cell. 2004 Sep;16(9):2514-2528. PMC520949, F3

Caption: Differentially Expressed Genes Modeled onto the Biosynthetic Pathway Leading to the Production of Phytoalexins and Lignins.Genes identified differentially expressed in the comparison of compatible and incompatible interactions are designated in boxes. Seven highly significant genes are putatively involved in the last steps of shikimate pathway leading to the synthesis of defense-related compounds.
